MNXR133849: D-alanine--D-alanine ligase

Reaction: D-alanine (MNXM1105731) + 2-hydroxypentanoate (MNXM14267) + ATP (MNXM3) = D-Alanyl-D-2-hydroxyvalerate (MNXM164705) + ADP (MNXM40333) + phosphate (MNXM9)
Not balanced or not checked.
EC numbers: 6.3.2.4 (D-alanine--D-alanine ligase)

The same reaction in each source database:
- SABIO-RK 9621: ATP + D-Alanine + 2-Hydroxyvalerate = ADP + Phosphate + D-Alanyl-D-2-hydroxyvalerate
